MNXR115458: carboxypeptidase A2

Reaction: a carboxypeptidase A2 substrate + H2O = C-terminal proteinogenic amino-acid residue + an alpha amino acid
Not balanced or not checked.
EC numbers: 3.4.17.15 (carboxypeptidase A2)

The same reaction in each source database:
- MetaCyc 3.4.17.15-RXN: a carboxypeptidase A2 substrate + H2O => a peptide + an aromatic amino acid
